Organism: Homo sapiens
Source: PhosphoSitePlus regulatory sites

Modified sites with a known effect (5):
- S1093 phosphorylation: FAPGGRLsWGKGSSG | function: molecular association, regulation; protein conformation | process: transcription, induced; translation, induced; signaling pathway regulation | protein binding: eIF3-alpha (disrupted); eIF3-theta (induced) | note: PKC-Raf-ERK signaling | PMID 30012863; 30012864
- S1185 phosphorylation: RTPATKRsFSKEVEE | function: molecular association, regulation; enzymatic activity, induced | process: signaling pathway regulation | protein binding: Mnk1 (induced) | note: PKC-Ras-Erk pathway | PMID 21576361
- S1231 phosphorylation: EAALPPVsPLKAALS | function: molecular association, regulation | process: cell cycle regulation; translation, inhibited | protein binding: Mnk1 (induced); EIF4A1 (induced) | other binding: RNA (disrupted) | PMID 24248602
- S1232 phosphorylation: EAALPPVsPLKAALS | function: molecular association, regulation | protein binding: Mnk1 (induced); eIF3-alpha (disrupted); EIF4B (disrupted); EIF4A1 (disrupted) | note: controls formation of translation initiation complex | PMID 23263986
- S1239 phosphorylation: SPLKAALsEEELEKK | function: molecular association, regulation; phosphorylation | protein binding: Mnk1 (induced); eIF3-alpha (disrupted); EIF4B (disrupted); EIF4A1 (disrupted) | note: induces phosphorylation at S1232; controls formation of translation initiation complex | PMID 23263986

Protein: EIF4G1 (eukaryotic translation initiation factor 4 gamma 1)
Protein type: RNA-binding; Translation; Translation initiation
UniProt: Q04637
